EC 2.7.7.18: nicotinate-nucleotide adenylyltransferase (BRENDA) (part 2 of 3)
Reaction: ATP + beta-nicotinate D-ribonucleotide = diphosphate + deamido-NAD+

Protein in Homo sapiens: studied in [Zhai 2009]; NMNAT3 (Q96T66) [Lau 2009]; NMNAT3 (Q96T66), NMNAT2 (Q9BZQ4), NMNAT1 (Q9HAN9) (NMNAT3 (Q96T66): isoform NMNAT3; NMNAT2 (Q9BZQ4): isoform NMNAT2; NMNAT1 (Q9HAN9): isoform NMNAT1) [Lau 2010]; NMNAT2 (Q9BZQ4) (isoform NMNAT2, cf. EC 2.7.7.1) [Lukacs 2019, Eren 2017]
Substrates and products in Homo sapiens: ATP + nicotinamide ribonucleotide <=> diphosphate + NAD+ [Zhai 2009, Lau 2009]; ATP + nicotinic acid mononucleotide <=> nicotinic acid adenine dinucleotide + diphosphate [Zhai 2009]; ATP + reduced nicotinamide nucleotide -> diphosphate + NADH + H+ [Lau 2009]; nicotinic acid mononucleotide + ATP <=> nicotinic acid adenine dinucleotide + diphosphate (activity observed with GTP, ITP) [Lau 2009]
Inhibitors (-) in Homo sapiens: NAD+ (product inhibition) [Lau 2009]; nicotinic acid adenine dinucleotide (product inhibition) [Lau 2009]
KM in Homo sapiens: 0.015 mM for nicotinic acid mononucleotide [Lau 2009]; 0.021 mM for nicotinamide mononucleotide (range 0.021-0.032 mM) [Lau 2009]; 0.0304 mM for reduced nicotinamide nucleotide [Lau 2009]; 0.07 mM for NAD+ [Lau 2009]; 1.119 mM for diphosphate [Lau 2009]
Localisation in Homo sapiens: cytoplasm [Lau 2009]; mitochondrion [Lau 2009]; Golgi apparatus (isoform NMNAT2 localizes to the cis-Golgi and endoplasmic reticulum-Golgi intermediate compartment. It is palmitoylated at two adjacent cysteine residues of its isoform-specific domain and thereby anchored at the cytoplasmic surface) [Lau 2010]; mitochondrion (isoform NMNAT3 is targeted to mitochondria by its N-terminus) [Lau 2010]; the three human isoforms NMNAT1-3 are localized to the nucleus, the Golgi complex, and mitochondria. Their genes contain unique exons that encode isoform-specific domains to mediate subcellular targeting and post-translational modifications. These domains are dispensable for catalytic activity [Lau 2010]; nucleus (sequence of isoform NMNAT1 contains a predicted nuclear localization signal) [Lau 2010]
Source tissue in Homo sapiens: brain [Lau 2009]; heart [Lau 2009]; muscle [Lau 2009]; fetus [Lukacs 2019]
Variants in Homo sapiens: generation of mutants lacking residues Glu107-Lys146. Overexpression of the constructs results in a strong increase in overall enzymic activity compared with non-transfected cells. The deletion mutants of isoforms NMNAT1 are distributed throughout the cytoplasm [Lau 2010]; generation of mutants lacking residues Leu105-Ala125 of isoform NMNAT3. Overexpression of the construct results in a strong increase in overall enzymic activity compared with non-transfected cells [Lau 2010]; generation of mutants lacking residues Val109-Leu192. Overexpression of the constructs results in a strong increase in overall enzymic activity compared with non-transfected cells. The deletion mutants of isoform NMNAT2 are distributed throughout the cytoplasm [Lau 2010]; mutation R232Q in one allele plus a single duplication of a cytosine at position 403 in exon 5 resulting in a frameshift and premature stop after 44 amino acids lead to a loss of NMNAT2 function, identified in fetus with akinesia deformation sequence, severely reduced skeletal muscle mass and hydrops fetalis [Lukacs 2019]; R232Q (mutation impairs NAD synthase and chaperone functions) [Lukacs 2019]
Subunits in Homo sapiens: homohexamer [Zhai 2009]; homotetramer (4 * 34439, calculated) [Lau 2009]
Molecular weight in Homo sapiens: 34439 Da (4 * 34439, calculated) [Lau 2009]
Temperature optimum in Homo sapiens: 42 °C [Lukacs 2019]
Crystal structure in Homo sapiens: homology modeling of structure, based on structures of isoform NMNAT1 and NMNAT3 and molecular docking of potential inhibitors [Eren 2017]
Cloning in Homo sapiens: expression in HeLa S3 cells [Lau 2010]
Application in Homo sapiens: medicine (loss of function mutations in two stillborn siblings lead to fetal akinesia deformation sequence, severely reduced skeletal muscle mass and hydrops fetalis. Both protein variants are incapable of supporting axon survival in mouse primary neuron cultures when overexpressed. Variants display altered protein stability and/or defects in NAD+ synthesis and chaperone functions) [Lukacs 2019]
Names used in Homo sapiens: nicotinamide/nicotinic acid mononucleotide adenylyltransferase 1 [Zhai 2009]; NMN/NaMN adenylyltransferase 3 [Lau 2009]; NMNAT1 [Lau 2010]; NMNAT2 [Lau 2010]; NMNAT3 [Lau 2010]; NMNAT2 (cf. EC 2.7.7.1) [Lukacs 2019]; NMNAT2 cf. EC 2.7.7.1 [Eren 2017]

Protein in Saccharomyces cerevisiae: brewer's yeast [Dahmen 1967]; NMA2 (P53204) [Lau 2009]
Natural substrates and products in Saccharomyces cerevisiae: ATP + nicotinate ribonucleotide <=> diphosphate + deamido-NAD+ [Dahmen 1967]
Substrates and products in Saccharomyces cerevisiae: ATP + 3-acetyl-pyridine-NAD+ -> ? (reaction at 76% the rate of nicotinamide ribonucleotide) [Dahmen 1967]; ATP + 3-pyridinealdehyde-NAD+ -> ? (reaction at 28% the rate of nicotinamide ribonucleotide) [Dahmen 1967]; ATP + nicotinate ribonucleotide <=> diphosphate + deamido-NAD+ (i.e. nicotinate mononucleotide; product: i.e. nicotinic acid adenine dinucleotide) [Dahmen 1967]; ATP + nicotinate ribonucleotide <=> diphosphate + deamido-NAD+ (reaction at 77% the rate of nicotinamide ribonucleotide; product: i.e. nicotinic acid adenine dinucleotide) [Dahmen 1967]; deoxy-ATP + nicotinamide ribonucleotide -> ? [Dahmen 1967]; deoxy-ATP + nicotinate ribonucleotide -> ? [Dahmen 1967]; NAD+ + diphosphate -> ATP + nicotinamide nucleotide [Dahmen 1967]; ATP + nicotinamide ribonucleotide <=> diphosphate + NAD+ [Lau 2009]; nicotinic acid mononucleotide + ATP <=> nicotinic acid adenine dinucleotide + diphosphate (activity observed with dATP, ITP) [Lau 2009]
Metals and ions in Saccharomyces cerevisiae: Mg2+ (requirement) [Dahmen 1967]
KM in Saccharomyces cerevisiae: 0.029 mM for deamido-NAD+ (37°C, pH 7.5) [Dahmen 1967]; 0.06 mM for ATP (37°C, pH 7.5, + nicotinate ribonucleotide) [Dahmen 1967]; 0.069 mM for NAD+ (37°C, pH 7.5) [Dahmen 1967]; 0.13 mM for nicotinate ribonucleotide (37°C, pH 7.5) [Dahmen 1967]; 0.27 mM for 3-acetylpyridine-NAD+ (37°C, pH 7.5) [Dahmen 1967]; 0.4 mM for nicotinamide ribonucleotide (37°C, pH 7.5) [Dahmen 1967]; 0.65 mM for diphosphate (37°C, pH 7.5) [Dahmen 1967]; 0.74 mM for 3-pyridinealdehyde-NAD+ (37°C, pH 7.5) [Dahmen 1967]; 0.073 mM for NAD+ [Lau 2009]; 0.083 mM for diphosphate [Lau 2009]; 0.104 mM for ATP [Lau 2009]; 0.17 mM for nicotinamide mononucleotide [Lau 2009]
Specific activity in Saccharomyces cerevisiae: 1.42 µmol/min/mg (3-pyridinealdehyde-NAD+ as substrate) [Dahmen 1967]; 3.82 µmol/min/mg (3-acetyl-pyridine-NAD+ as substrate) [Dahmen 1967]; 3.85 µmol/min/mg (deamido-NAD+ as substrate) [Dahmen 1967]; 5 µmol/min/mg (NAD+ as substrate) [Dahmen 1967]
Localisation in Saccharomyces cerevisiae: nucleus [Lau 2009]
Subunits in Saccharomyces cerevisiae: homotetramer (4 * 48000, calculated: 45859) [Lau 2009]
Molecular weight in Saccharomyces cerevisiae: 48000 Da (4 * 48000, calculated: 45859) [Lau 2009]
Temperature optimum in Saccharomyces cerevisiae: 37 °C (assay at) [Dahmen 1967]
Thermal stability in Saccharomyces cerevisiae: 60 °C (5 min 39% loss of activity) [Dahmen 1967]; 65 °C (5 min 65% loss of activity) [Dahmen 1967]
Storage in Saccharomyces cerevisiae: 0-3°C, 22% loss of activity within 31 days [Dahmen 1967]
Purification in Saccharomyces cerevisiae: partial [Dahmen 1967]
Names used in Saccharomyces cerevisiae: NMN/NaMN adenylyltransferase 2 [Lau 2009]

Protein in Bacillus anthracis: A0A6L7H177 (gene nadD) [Lu 2008]; studied in [Zhai 2009]; nadD (C3L5T6) (probable) [Huang 2010]
Natural substrates and products in Bacillus anthracis: ATP + nicotinate ribonucleotide -> diphosphate + deamido-NAD+ (NaMNAT is the penultimate enzyme in the biosynthesis of NAD+ and catalyzes the adenylation of nicotinic acid mononucleotide by ATP to form nicotinic acid adenine dinucleotide) [Lu 2008]
Substrates and products in Bacillus anthracis: ATP + nicotinate ribonucleotide -> diphosphate + deamido-NAD+ [Lu 2008]; ATP + nicotinamide ribonucleotide <=> diphosphate + NAD+ [Zhai 2009]; ATP + nicotinic acid mononucleotide <=> nicotinic acid adenine dinucleotide + diphosphate [Zhai 2009]
Cofactors in Bacillus anthracis: ATP [Lu 2008]
Metals and ions in Bacillus anthracis: Mg2+ [Lu 2008]
Inhibitors (-) in Bacillus anthracis: 4,4'-[cyclohexa-2,5-diene-1,4-diylidenebis[(E)methylylidene(E)diazene-2,1-diyl]]bis[N-(2-chlorophenyl)-4-oxobutanamide] [Huang 2010]; 4-[2-(anthracen-9-ylmethylidene)hydrazino]-N-(3-chlorophenyl)-4-oxobutanamide [Huang 2010]; [(2E)-1-[4-[(2-chlorophenyl)amino]-4-oxobutanoyl]-2-(naphthalen-1-ylmethylidene)hydrazino]acetic acid [Huang 2010]
IC50 in Bacillus anthracis: 0.013 mM for 4,4'-[cyclohexa-2,5-diene-1,4-diylidenebis[(E)methylylidene(E)diazene-2,1-diyl]]bis[N-(2-chlorophenyl)-4-oxobutanamide] (pH 7.5, 22°C) [Huang 2010]; 0.025 mM for 4-[2-(anthracen-9-ylmethylidene)hydrazino]-N-(3-chlorophenyl)-4-oxobutanamide (pH 7.5, 22°C) [Huang 2010]
KM in Bacillus anthracis: 0.025 mM for nicotinate ribonucleotide (pH 7.5, recombinant enzyme) [Lu 2008]; 0.044 mM for ATP (pH 7.5, recombinant enzyme) [Lu 2008]
Subunits in Bacillus anthracis: x * 23347, sequence calculation [Lu 2008]; presence of considerable conformational heterogeneity and flexibility in three loops surrounding the substrate-binding area, analysis of protein aggregation during purification by self-interaction chromatography [Lu 2008]; dimer [Zhai 2009]
Molecular weight in Bacillus anthracis: 23347 Da (x * 23347, sequence calculation) [Lu 2008]
pH optimum in Bacillus anthracis: 7.5 (assay at) [Lu 2008]
Crystal structure in Bacillus anthracis: sitting drop and hanging drop vapour diffusion method, mixing 0.001 ml of 4 mg/ml protein in 50 mM Tris, pH 7.0, 100 mM NaCl, 100 mM Arg, 100 mM Glu, 1% glycerol, 1 mM DTT, and containing 200 mM trehalose, with 0.001 ml of reservoir solution containing 2.1 M ammonium sulfate, 100 mM HEPES pH 7.0, 2% PEG 400 and 10 mM MgCl2, cryoprotection by 25% glycerol, X-ray diffraction structure determination and analysis at 2.3 A resolution, usage molecular replacement and of self-interaction chromatography for process optimization [Lu 2008]; in complex with inhibitors 4-[2-(anthracen-9-ylmethylidene)hydrazino]-N-(3-chlorophenyl)-4-oxobutanamide, 4,4'-[cyclohexa-2,5-diene-1,4-diylidenebis[(E)methylylidene(E)diazene-2,1-diyl]]bis[N-(2-chlorophenyl)-4-oxobutanamide], and [(2E)-1-[4-[(2-chlorophenyl)amino]-4-oxobutanoyl]-2-(naphthalen-1-ylmethylidene)hydrazino]acetic acid. 4-[2-(Anthracen-9-ylmethylidene)hydrazino]-N-(3-chlorophenyl)-4-oxobutanamide binds at an enzyme monomer-monomer interface formed in the crystal of the complex, it sits at a central cleft between strands beta1 and beta4 of the beta sheet, which is the catalytic and substrate binding sites of the enzyme. The structures reveal a common binding site near residues Trp117, Try112, and Met109. This site overlaps but is distinct from the substrate-binding pocket [Huang 2010]
Cloning in Bacillus anthracis: gene nadD, overexpression of the His-tagged enzyme in Escherichia coli strain BL21(DE3) [Lu 2008]
Purification in Bacillus anthracis: recombinant His-tagged enzyme from Escherichia coli strain BL21(DE3) by nickel affinity chromatography and gel filtration to homogeneity [Lu 2008]
Application in Bacillus anthracis: drug development (the enzyme is a target for inhibitor development) [Lu 2008]
Names used in Bacillus anthracis: NaMNAT [Lu 2008]; nicotinic acid mononucleotide adenylyltransferase [Lu 2008]; nicotinamide/nicotinic acid mononucleotide adenylyltransferase [Zhai 2009]

Protein in Bacillus subtilis: studied in [Olland 2002]; nadD (P54455) [Han 2006]
Natural substrates and products in Bacillus subtilis: nicotinic acid mononucleotide + ATP -> nicotinic acid dinucleotide + diphosphate [Han 2006]
Substrates and products in Bacillus subtilis: ATP + nicotinate ribonucleotide <=> diphosphate + deamido-NAD+ (i.e. nicotinate mononucleotide) [Olland 2002]; ATP + NMN <=> diphosphate + NAD+ [Olland 2002]
Inhibitors (-) in Bacillus subtilis: NMN [Olland 2002]
KM in Bacillus subtilis: 0.0068 mM for deamido-NAD+ (37°C, pH 7.4) [Olland 2002]; 0.043 mM for nicotinamide ribonucleotide (37°C, pH 7.4) [Olland 2002]; 0.135 mM for ATP (37°C, pH 7.4) [Olland 2002]; 1.7 mM for NAD+ (37°C, pH 7.4) [Olland 2002]; 2.3 mM for NMN (37°C, pH 7.4) [Olland 2002]; 4.2 mM for diphosphate (37°C, pH 7.4) [Olland 2002]
Specific activity in Bacillus subtilis: 0.054 µmol/min/mg (NMN as substrate) [Olland 2002]; 0.34 µmol/min/mg (NAD+ as substrate) [Olland 2002]; 2.8 µmol/min/mg (deamido-NAD+ as substrate) [Olland 2002]; 10.1 µmol/min/mg (ATP as substrate) [Olland 2002]; 11.1 µmol/min/mg (nicotinate ribonucleotide as substrate) [Olland 2002]; 11.5 µmol/min/mg (diphosphate as substrate) [Olland 2002]
Subunits in Bacillus subtilis: dimer (crystallization studies) [Olland 2002]; dimer [Han 2006]
Molecular weight in Bacillus subtilis: 36370-49140 Da (gel filtration, sedimentation equlibrium centrifugation) [Olland 2002]
Crystal structure in Bacillus subtilis: crystals of the apo-enzyme belong to space group: P21 with 58.5% solvent and contain four molecules of NaMN AT in the asymmetric subunit, crystals in complex with deamido-NAD+ belong to space group: P212121 with 55.6% solvent and contain six molecules of NaMN AT in the asymmetric subunit, conditions: polyethylene glycol 3350 and 100 mM MgCl2 [Olland 2002]
Cloning in Bacillus subtilis: overexpression in Escherichia coli BL21 with a His-tag [Olland 2002]
Purification in Bacillus subtilis: recombinant enzyme [Olland 2002]
Names used in Bacillus subtilis: NaMNAT [Han 2006]; nicotinic acid mononucleotide adenylyltransferase [Han 2006]

Protein in Giardia intestinalis: GL50803_0092618 (A8BIC5) (WB clone C6, genes glnmnat-a and glnmnat-b) [Forero-Baena 2015]
Natural substrates and products in Giardia intestinalis: ATP + nicotinate beta-D-ribonucleotide -> diphosphate + deamido-NAD+ [Forero-Baena 2015]; bifunctional enzyme, that also shows nicotinamide-nucleotide adenylyltransferase activity, EC 2.7.7.1 [Forero-Baena 2015]
Cofactors in Giardia intestinalis: ATP [Forero-Baena 2015]
Metals and ions in Giardia intestinalis: Mg2+ (required) [Forero-Baena 2015]
KM in Giardia intestinalis: Michaelis-Menten kinetics are observed for NMN and ATP, but saturation is not accomplished with NAMN, implying low affinity yet detectable activity with this substrate. Double-reciprocal plots show no cooperativity for this enzyme [Forero-Baena 2015]
Function in Giardia intestinalis: metabolism (the enzyme is essentially involved in the NAD biosynthesis via two different pathways, overview) [Forero-Baena 2015]
Subunits in Giardia intestinalis: x * 25400, about, isozyme GlNMNAT-A, sequence calculation, x * 28100, about, isozyme GlNMNAT-B, sequence calculation [Forero-Baena 2015]; GlNMNAT tertiary structure model with a Rossmann-type fold, overview [Forero-Baena 2015]
Molecular weight in Giardia intestinalis: 25400 Da [Forero-Baena 2015]; 28100 Da [Forero-Baena 2015]
pH optimum in Giardia intestinalis: 7.5 (assay at) [Forero-Baena 2015]
Temperature optimum in Giardia intestinalis: 26 °C (assay at) [Forero-Baena 2015]
Cloning in Giardia intestinalis: genes glnmnat-a and glnmnat-b, encoded on chromosome 3 and 5, respectively, DNA and amino acid sequence determination and analysis, phylogenetic analysis of GlNMNAT isoenzymes, sequence comparisons to human isozymes, recombinant expression of His-tagged glnmnat-a gene product in Escherichia coli strain BL21 [Forero-Baena 2015]
Purification in Giardia intestinalis: recombinant His-tagged enzyme from Escherichia coli strain BL21 by nickel affinity chromatography [Forero-Baena 2015]
Names used in Giardia intestinalis: GlNMNAT [Forero-Baena 2015]; nicotinamide/nicotinate mononucleotide adenylyltransferase [Forero-Baena 2015]; NMNAT [Forero-Baena 2015]

Protein in Arabidopsis thaliana: studied in [Hashida 2007, Lau 2009]
Natural substrates and products in Arabidopsis thaliana: nicotinate mononucleotide + ATP -> nicotinate adenine dinucleotide + diphosphate (PreissHandler-dependent pathway) [Hashida 2007]
Substrates and products in Arabidopsis thaliana: ATP + nicotinamide ribonucleotide <=> diphosphate + NAD+ [Lau 2009]; nicotinic acid mononucleotide + ATP <=> nicotinic acid adenine dinucleotide + diphosphate [Lau 2009]
KM in Arabidopsis thaliana: 4.82 Vmax/KM NMN [Hashida 2007]; 7.16 Vmax/KM NaMN [Hashida 2007]
Source tissue in Arabidopsis thaliana: cotyledon [Lau 2009]; gametophyte [Lau 2009]; root [Lau 2009]
Subunits in Arabidopsis thaliana: x * 24500, calculated: 24528 [Lau 2009]
Molecular weight in Arabidopsis thaliana: 24500 Da (x * 24500, calculated: 24528) [Lau 2009]
pH optimum in Arabidopsis thaliana: 7.6 (30°C) [Hashida 2007]
Names used in Arabidopsis thaliana: Arabidopsis thaliana nicotinate/nicotinamide mononucleotide adenyltransferase [Hashida 2007]; AtNMNAT [Hashida 2007]; nicotinate/nicotinamide mononucleotide adenyltransferase [Hashida 2007]; NMN/NaMN adenylyltransferase [Lau 2009]

Protein in Nicotiana tabacum: tobacco, cv. Samsun or cv. Xanthi [Wagner 1985]
Natural substrates and products in Nicotiana tabacum: ATP + nicotinate ribonucleotide <=> diphosphate + deamido-NAD+ [Wagner 1985]
Substrates and products in Nicotiana tabacum: ATP + nicotinate ribonucleotide <=> diphosphate + deamido-NAD+ (i.e. nicotinate mononucleotide; product: i.e. nicotinic acid adenine dinucleotide) [Wagner 1985]
Metals and ions in Nicotiana tabacum: Mg2+ (requirement) [Wagner 1985]
KM in Nicotiana tabacum: 1.3 mM for nicotinate ribonucleotide (30°C, pH 7.5) [Wagner 1985]; 4 mM for ATP (30°C, pH 7.5) [Wagner 1985]
Specific activity in Nicotiana tabacum: 0.00133 µmol/min/mg (Xanthi, callus culture) [Wagner 1985]; 0.00269 µmol/min/mg (Samsun, callus culture) [Wagner 1985]; 0.00358 µmol/min/mg (Samsun, root) [Wagner 1985]
Source tissue in Nicotiana tabacum: callus (cultured from seedlings' roots) [Wagner 1985]; root (cv. Samsun) [Wagner 1985]
Temperature optimum in Nicotiana tabacum: 30 °C (assay at) [Wagner 1985]
Stability in Nicotiana tabacum: phosphate buffer, 0.08 M, pH 7.5, stabilizes [Wagner 1985]
Storage in Nicotiana tabacum: frozen 24 h [Wagner 1985]

Protein in Mus musculus: Nmnat1 (Q9EPA7) (isoform NMNAT1, cf. EC 2.7.7.1) [Rossi 2018]; Nmnat3 (Q99JR6) (isoform NMNAT3, cf. EC 2.7.7.1) [Ma 2020]; Nmnat2 (Q8BNJ3) (cf. EC 2.7.7.1) [Pottorf 2018]
Function in Mus musculus: physiological function (crossing of htau mice, which express non-mutant human tau isoforms and represent a model of tauopathy relevant to Alzheimer's disease, with Nmnat1 transgenic and knockout mice. In the resulting offspring until the age of 6 months, overexpression of NMNAT1 ameliorates the early deficit in food burrowing characteristic of htau mice. At 6 months of age, htau mice do not show neurodegenerative changes in both the cortex and hippocampus, and these are not induced by downregulating NMNAT1 levels. Modulating NMNAT1 levels produces a corresponding effect on NMNAT enzymatic activity but does not alter NAD levels in htau mice) [Rossi 2018]; physiological function (NMNAT shows strong interaction with phosphorylated truncated Tau protein. The binding affinity of NMNAT3 to phosphorylated Tau is about one order of magnitude higher than that to Tau.The phosphorylated Ser residues of Tau are the primary binding sites. Substrates (i.e. NMN and ATP) and the chaperone client phosphorylated Tau share the same binding pocket with a partial overlap at the phosphate-binding site) [Ma 2020]; physiological function (Golgi fragmentation in cultured dorsal root ganglion neurons results in caspase dependent axon degeneration and neuronal cell death. NMNAT2 depletion in these neurons causes Golgi fragmentation and caspase dependent axon degeneration. NMNAT2 depletion does not cause ATP loss in the axons. Cytosolic Nmnat1 overexpression inhibits the axon degeneration induced by Golgi fragmentation or NMNAT2 depletion) [Pottorf 2018]
Source tissue in Mus musculus: neuron (cultured dorsal root ganglion neuron) [Pottorf 2018]
Variants in Mus musculus: E198P/L217R (mutation disrupts the dimer interface, leading to a mixture of dimer and monomer in solution) [Ma 2020]
Subunits in Mus musculus: dimer (2 * 27700, calculated from sequence, and crystallization data) [Ma 2020]
Molecular weight in Mus musculus: 64000 Da (gel filtration) [Ma 2020]
Crystal structure in Mus musculus: structure of isoform NMNAT3 to 2 A resolution [Ma 2020]
Cloning in Mus musculus: expression in Escherichia coli [Ma 2020]
Names used in Mus musculus: NMNAT1 (cf. EC 2.7.7.1) [Rossi 2018]; NMNAT3 (cf. EC 2.7.7.1) [Ma 2020]

Protein in Staphylococcus aureus: nadD (Q5HFG7) [Han 2006]; nadD (P65502) (gene nadD) [Orsomando 2016a]; studied in [Orsomando 2016b]
Natural substrates and products in Staphylococcus aureus: nicotinic acid mononucleotide + ATP -> nicotinic acid dinucleotide + diphosphate [Han 2006]
Inhibitors (-) in Staphylococcus aureus: Tithonia diversifolia (Mexican sunflower, flowerheads harvested in Dschang, West Province of Cameroon, Campus of Dschang University) essential oil is mostly active against Staphylococcusaureus and inhibits in vitro the pure NAD biosyntheticenzyme NadD from Staphylococcus aureus with IC50of of about 0.06 mg/ml, with basically none or only minor effects on mammalian orthologue enzymes, GC and NMR spectroemtric analysis of the essential oil composition, detailed overview. The essential oil of Maxican sunflower shows antibacterialand antioxidant activity, and cytotoxicity on human tumor cells [Orsomando 2016a]; Tithonia diversifolia oil (i.e Mexican sunflower, its essential oil is mostly active against Staphylococcus aureus with a halo of 14 mm. The essential oil selectively inhibits in vitro the pure NadD from S. aureus (IC50 of about 60 x02g/mL), with basically none or only minor effects on mammalian orthologue enzymes) [Orsomando 2016b]
Molecular weight in Staphylococcus aureus: 44000 Da (by gel filtration) [Han 2006]
Crystal structure in Staphylococcus aureus: Crystals of saNaMNAT were initially obtained at 22°C from polyethylene glycol 3000 and phosphatecitrate buffer. [Han 2006]
Names used in Staphylococcus aureus: NaMNAT [Han 2006]; nicotinic acid mononucleotide adenylyltransferase [Han 2006]; nadD [Orsomando 2016a]

Protein in Pseudomonas aeruginosa: nadD (Q9HX21) [Yoon 2005]; studied in [Zhai 2009]
Substrates and products in Pseudomonas aeruginosa: ATP + nicotinamide ribonucleotide <=> diphosphate + NAD+ [Zhai 2009]; ATP + nicotinic acid mononucleotide <=> nicotinic acid adenine dinucleotide + diphosphate [Zhai 2009]
Subunits in Pseudomonas aeruginosa: monomer [Zhai 2009]
Crystal structure in Pseudomonas aeruginosa: crystal structure of NaMN-bound form at 1.7 A, ATP-bound form at 2.0 A, apo-form at 2.0 A. The substrate-unbound and substrate-complexed structures are all in the fully open conformation. There is little conformational change upon binding each of the substrates. A conformational change is necessary to bring the two substrates closer together for initiating the catalysis. The authors suggest that such a conformational change likely occurs only after both substrates are simultaneously bound in the active site [Yoon 2005]
Names used in Pseudomonas aeruginosa: NaMN AT [Yoon 2005]; nicotinic acid mononucleotide adenylyltransferase [Yoon 2005]; nicotinamide/nicotinic acid mononucleotide adenylyltransferase [Zhai 2009]

Protein in Thermus thermophilus: nadD (Q5SHF0) (cf. EC 2.7.7.1) [Konishi 2018]
Substrates and products in Thermus thermophilus: additionally cataylzes the reaction of EC 2.7.7.1. No donors: ADP, AMP, TMP, GMP, CMP, UMP and IMP [Konishi 2018]
Subunits in Thermus thermophilus: trimer (3 * 22000, SDS-PAGE, x * 21051, calculated from sequence) [Konishi 2018]
Molecular weight in Thermus thermophilus: 77800 Da (gel filtration) [Konishi 2018]
pI in Thermus thermophilus: 6.5 (calculated from sequence) [Konishi 2018]
Thermal stability in Thermus thermophilus: 70 °C (45 min, no loss of activity) [Konishi 2018]
Cloning in Thermus thermophilus: expression in Escherichia coli [Konishi 2018]
Application in Thermus thermophilus: analysis (NMNAT can be applied to the colorimetric NMN or NaMN assays, which employ either adenylation of NMN to NAD by NMNAT or adenylation of NaMN to deamido-NAD (NaAD) by NMNAT followed by amidation of NaAD to NAD by NAD synthetase (NADS, EC 6.3.1.5) or an NAD cycling reaction using 12alpha-hydroxysteroid dehydrogenase (12a-HSD, EC 1.1.1.176) and diaphorase (DI, EC 1.6.99.3) to accumulate reduced 2-(2-methoxy-4-nitrophenyl)-3-(4-nitrophenyl)-5-(2,4-disulfophenyl)-2H-tetrazolium. The enzymatic cycling method enables detection of 0.5 mM (12.2 nM in the reaction mixture) NMN or NaMN in an automatic clinical analyzer) [Konishi 2018]
Names used in Thermus thermophilus: TTHA1780 [Konishi 2018]

Protein in Streptococcus pyogenes: nadD (Q5XDT7) (serotype M6) [Sorci 2013]
Natural substrates and products in Streptococcus pyogenes: ATP + beta-nicotinate D-ribonucleotide -> diphosphate + deamido-NAD+ [Sorci 2013]
Inhibitors (-) in Streptococcus pyogenes: K891-0166 [Sorci 2013]
Ki in Streptococcus pyogenes: 0.0079 mM for K891-0166 (pH 7.5, 37°C) [Sorci 2013]
IC50 in Streptococcus pyogenes: 0.015 mM for K891-0166 (pH 7.5, 37°C) [Sorci 2013]
Molecular weight in Streptococcus pyogenes: 24350 Da (calculated from amino acid sequence) [Sorci 2013]
Names used in Streptococcus pyogenes: M6_Spy0291 (locus name) [Sorci 2013]; sp.NadD [Sorci 2013]

Protein in Methanothermobacter thermautotrophicus: studied in [Han 2006]
Natural substrates and products in Methanothermobacter thermautotrophicus: nicotinic acid mononucleotide + ATP -> nicotinic acid dinucleotide + diphosphate [Han 2006]
Subunits in Methanothermobacter thermautotrophicus: hexamer [Han 2006]
Names used in Methanothermobacter thermautotrophicus: NaMNAT [Han 2006]; nicotinic acid mononucleotide adenylyltransferase [Han 2006]

References:
[Wagner 1985] Wagner, R.; Wagner, K.G. The pyridine-nucleotide cycle in tobacco. Enzyme activities for the de-novo synthesis of NAD (1985), Planta, 165, 532-537.
[Dahmen 1967] Dahmen, W.; Webb, B.; Preiss, J. The deamido-diphosphopyridine nucleotide and diphosphopyridine nucleotide pyrophosphorylases of Escherichia coli and yeast (1967), Arch. Biochem. Biophys., 120, 440-450.
[Olland 2002] Olland, A.M.; Underwood, K.W.; Czerwinski, R.M.; Lo, M.C.; Aulabaugh, A.; Bard, J.; Stahl, M.L.; Somers, W.S.; Sullivan, F.X.; Chopra, R. Identification, characterization, and crystal structure of Bacillus subtilis nicotinic acid mononucleotide adenylyltransferase (2002), J. Biol. Chem., 277, 3698-3707.
[Yoon 2005] Yoon, H.J.; Kim, H.L.; Mikami, B.; Suh, S.W. Crystal structure of nicotinic acid mononucleotide adenylyltransferase from Pseudomonas aeruginosa in its Apo and substrate-complexed forms reveals a fully open conformation (2005), J. Mol. Biol., 351, 258-265.
[Han 2006] Han, S.; Forman, M.D.; Loulakis, P.; Rosner, M.H.; Xie, Z.; Wang, H.; Danley, D.E.; Yuan, W.; Schafer, J.; Xu, Z. Crystal structure of nicotinic acid mononucleotide adenylyltransferase from Staphyloccocus aureus: structural basis for NaAD interaction in functional dimer (2006), J. Mol. Biol., 360, 814-825.
[Hashida 2007] Hashida, S.N.; Takahashi, H.; Kawai-Yamada, M.; Uchimiya, H. Arabidopsis thaliana nicotinate/nicotinamide mononucleotide adenyltransferase (AtNMNAT) is required for pollen tube growth (2007), Plant J., 49, 694-703.
[Lu 2008] Lu, S.; Smith, C.D.; Yang, Z.; Pruett, P.S.; Nagy, L.; McCombs, D.; Delucas, L.J.; Brouillette, W.J.; Brouillette, C.G. Structure of nicotinic acid mononucleotide adenylyltransferase from Bacillus anthracis (2008), Acta Crystallogr. Sect. F, 64, 893-898.
[Zhai 2009] Zhai, R.G.; Rizzi, M.; Garavaglia, S. Nicotinamide/nicotinic acid mononucleotide adenylyltransferase, new insights into an ancient enzyme (2009), Cell. Mol. Life Sci., 66, 2805-2818.
[Lau 2009] Lau, C.; Niere, M.; Ziegler, M. The NMN/NaMN adenylyltransferase (NMNAT) protein family (2009), Front. Biosci., 14, 410-431.
[Lau 2010] Lau, C.; Dolle, C.; Gossmann, T.; Agledal, L.; Niere, M.; Ziegler, M. Isoform-specific targeting and interaction domains in human nicotinamide mononucleotide adenylyltransferases (2010), J. Biol. Chem., 285, 18868-18876.
[Huang 2010] Huang, N.; Kolhatkar, R.; Eyobo, Y.; Sorci, L.; Rodionova, I.; Osterman, A.L.; Mackerell, A.D.; Zhang, H. Complexes of bacterial nicotinate mononucleotide adenylyltransferase with inhibitors: implication for structure-based drug design and improvement (2010), J. Med. Chem., 53, 5229-5239.
[Sorci 2013] Sorci, L.; Blaby,I.K.; Rodionova, I.A.; De Ingeniis, J.; Tkachenko, S.; de Crécy-Lagard, V.; Osterman, A.L. uinolinate salvage and insights for targeting NAD biosynthesis in group A streptococci (2013), J. Bacteriol., 195, 726-732.
[Forero-Baena 2015] Forero-Baena, N.; Sanchez-Lancheros, D.; Buitrago, J.; Bustos, V.; Ramirez-Hernandez, M. Identification of a nicotinamide/nicotinate mononucleotide adenylyltransferase in Giardia lamblia (GlNMNAT) (2015), Biochim. Open, 1, 61-69.
[Orsomando 2016a] Orsomando, G.; Agostinelli, S.; Bramucci, M.; Cappellacci, L.; Damiano, S.; Lupidi, G.; Maggi, F.; Ngahang Kamte, S.; Biapa Nya, P.; Papa, F.; Petrelli, D.; Quassinti, L.; Sorci, L.; Vitali, L.; Petrelli, R. Mexican sunflower (Tithonia diversifolia, Asteraceae) volatile oil as a selective inhibitor of Staphylococcus aureus nicotinate mononucleotide adenylyltransferase (NadD) (2016), Ind. Crops Prod., 85, 181-189.
[Rossi 2018] Rossi, F.; Geiszler, P.C.; Meng, W.; Barron, M.R.; Prior, M.; Herd-Smith, A.; Loreto, A.; Lopez, M.Y.; Faas, H.; Pardon, M.C.; Conforti, L. NAD-biosynthetic enzyme NMNAT1 reduces early behavioral impairment in the htau mouse model of tauopathy (2018), Behav. Brain Res., 339, 140-152 .
[Ma 2020] Ma, X.; Zhu, Y.; Lu, J.; Xie, J.; Li, C.; Shin, W.; Qiang, J.; Liu, J.; Dou, S.; Xiao, Y.; Wang, C.; Jia, C.; Long, H.; Yang, J.; Fang, Y.; Jiang, L.; Zhang, Y.; Zhang, S.; Zhai, R.; Liu, C.; Li, D. Nicotinamide mononucleotide adenylyl transferase uses its NAD+ substrate-binding site to chaperone phosphorylated TAU (2020), eLife, 9, e51859 .
[Lukacs 2019] Lukacs, M.; Gilley, J.; Zhu, Y.; Orsomando, G.; Angeletti, C.; Liu, J.; Yang, X.; Park, J.; Hopkin, R.J.; Coleman, M.P.; Zhai, R.G.; Stottmann, R.W. Severe biallelic loss-of-function mutations in nicotinamide mononucleotide adenylyltransferase 2 (NMNAT2) in two fetuses with fetal akinesia deformation sequence (2019), Exp. Neurol., 320, 112961 .
[Orsomando 2016b] Orsomando, G.; Agostinelli, S.; Bramucci, M.; Cappellacci, L.; Damiano, S.; Lupidi, G.; Maggi, F.; Ngahang Kamte, S.; Biapa Nya, P.; Papa, F.; Petrelli, D.; Quassinti, L.; Sorci, L.; Vitali, L.; Petrelli, R. Mexican sunflower (Tithonia diversifolia, Asteraceae) volatile oil as a selective inhibitor of Staphylococcus aureus nicotinate mononucleotide adenylyltransferase (NadD) (2016), Ind. Crops Prod., 85, 181-189 .
[Konishi 2018] Konishi, K.; Ueda, S.; Kawano, M.; Osawa, S.; Tamura, T.; Hokazono, E.; Kayamori, Y.; Sakasegawa, S.I. Characterization and application of a novel nicotinamide mononucleotide adenylyltransferase from Thermus thermophilus HB8 (2018), J. Biosci. Bioeng., 125, 385-389 .
[Eren 2017] Eren, G. Homology modeling of human nicotinamide/nicotinic acid mononucleotide adenylyltransferase 2 Insights into isoenzyme-specific differences using molecular docking simulatons (2017), Lett. Drug Des. Discov., 14, 727-736 .
[Pottorf 2018] Pottorf, T.; Mann, A.; Fross, S.; Mansel, C.; Vohra, B.P.S. Nicotinamide mononucleotide adenylyltransferase 2 maintains neuronal structural integrity through the maintenance of golgi structure (2018), Neurochem. Int., 121, 86-97 .